Ferulic acid inhibits LPS-induced apoptosis in bovine mammary epithelial cells by regulating the NFKB and Nrf2 signalling pathways to restore mitochondrial dynamics and ROS generation
Ferulic acid inhibits LPS-induced apoptosis in bovine mammary epithelial cells by regulating the NF-κB and Nrf2 signalling pathways to restore mitochondrial dynamics and ROS generation. Mingjiang Liu, et al. Vet Res. 2021;52:104. PMC8278735, F6

Effect of FA on LPS-induced cellular inflammation, oxidative stress and apoptosis. Through the canonical NF-κB pathway, TLR4 recognizes extracellular LPS and transduces signals via MyD88 to activate NF-κB-mediated proinflammatory gene transcription. In addition, ligated TLR4 promotes the interaction between Park7 and P47phox, which increases NOX-mediated ROS generation. Subsequently, excessive ROS accumulation in the cytoplasm leads to a loss of the MMP, mitochondria-dependent apoptosis and uncoupling of Nrf2-Keap1 and IκBα-NF-κB. Most notably, although dissociated Nrf2 is responsible for anti-inflammatory and antioxidant activity, its levels were increased after 12 h of LPS treatment but did not block the inflammation and oxidative stress induced by NF-κB in the early stage. However, FA interference advances the activation of Nrf2, consequently relieving the inflammatory response and oxidative stress to inhibit cellular apoptosis and promote BMEC survival.

Possible Homo sapiens genes, matched automatically to the figure's text: TLR4, MYD88, IL6, IL1B, PARK7, KEAP1
Possible Mus musculus genes, matched automatically to the figure's text: Tlr4, Myd88, Il6, Park7, Keap1, fa
